Possible Homo sapiens genes, matched automatically to the figure's text: KLF4, SIRT4, NDUFA13, ARG1, STAT3, TAM, GNPAT, ACAT1, FASN, TRIM21, MTOR

Caption: Regulation of HCC cells by SIRT4. SIRT4 depletion promotes hepatocellular carcinoma (HCC) genesis by regulating the AMPKα-mTOR axis. SIRT4 silencing in tumor-associated macrophages (TAMs) promotes HCC development through PPAR signaling-mediated macrophage activation. SET8 inhibits sirt4 transcription by regulating H4K20me1 and KLF4, thereby enhancing aerobic glycolysis and promoting the growth of HCC cells. SIRT4 deficiency promotes GNPAT acetylation, inhibits FASN degradation, promotes lipid synthesis, and promotes HCC. SIRT4 promotes the senescence of SMCC7721 cells in HCC by inhibiting the JAK2-STAT3 signaling pathway.
Paper: Research Progress of Sirtuin4 in Cancer. Yibing Bai, et al. Front Oncol. 2020;10:562950. PMC7874138, F3
Pathway figure: HCC cells by SIRT4
